A KEGG ortholog group

Functional classification:
  KEGG Orthology (KO) > Brite Hierarchies > Protein families: genetic information processing > Chromosome and associated proteins
  Chromosome and associated proteins > Eukaryotic type > Nucleosome assembly factors > Histone chaperones > FACT complex

Name of this ortholog: non-histone chromosomal protein 6
KEGG ortholog K27246
Symbol: NHP6

Genes in model organisms:
  Saccharomyces cerevisiae (budding yeast): NHP6B, NHP6A

Cross-references:
  COG: COG5648

References:
  Paull TT and Johnson RC. DNA looping by Saccharomyces cerevisiae high mobility group proteins NHP6A/B. Consequences for nucleoprotein complex assembly and chromatin condensation. J Biol Chem 270:8744-54 (1995) PMID:7721780
  Kamagata K et al. Testing mechanisms of DNA sliding by architectural DNA-binding proteins: dynamics of single wild-type and mutant protein molecules in vitro and in vivo. Nucleic Acids Res 49:8642-8664 (2021) doi:10.1093/nar/gkab658
